Growth factor
Organism: Homo sapiens
Source: ICELLNET complex, family

Members (119):
- ANG, ANGPT1, ANGPT2, ANGPT4, AREG, ARTN, BGN, BSG, BTC, DCC, DCN, EFEMP1, EFNA1, EFNA2, EFNA3, EFNA4, EFNA5, EFNB1, EFNB2, EFNB3, EGF, EGFR, EPGN, EPHA1, EPHA2, EPHA3, EPHA4, EPHA5, EPHA7, EPHA8, EPHB1, EPHB2, EPHB3, EPHB4, EPHB6, EPO, ERBB2, ERBB3, ERBB4, EREG, FCER2, FGF1, FGF10, FGF16, FGF17, FGF18, FGF19, FGF2, FGF20, FGF21
- FGF22, FGF23, FGF3, FGF4, FGF5, FGF6, FGF7, FGF8, FGF9, FGFR1, FGFR2, FGFR3, FGFR4, FGFRL1, FLT1, FLT4, GDNF, GFRA1, GFRA2, GFRA3, GFRA4, GREM1, GZMB, HBEGF, HGF, IGDCC3, IGDCC4, IGF1, IGF1R, IGF2, IGF2R, IGFBP7, IGFBPL1, IL1RAPL2, INS, INSR, ISLR2, KDR, L1CAM, LEP, LTF, MET, MIF, MST1, MST1R, NCAM1, NEO1, NRG1, NRG2, NRG3
- NRG4, NRP1, NRP2, NRTN, PGF, PLXNB2, PSPN, RET, SDC2, SPINK1, TEK, TGFA, TGFBR3, TIMP3, VEGFA, VEGFB, VEGFC, VEGFD, WFIKKN2